Organism: Homo sapiens
Source: CancerGeneCensus, translocation partner

Members (10):
1. ABL2, ACSL6, ARNT, CDX2, CHIC2, MDS2, MN1, MNX1, NTRK3, PER1

Category: ETV6